Type: protein
Organism: Homo sapiens

Targets:
- [this protein] up-regulates Cell_growth (phenotype) (indirect). PMID 22194658
- [this protein] up-regulates Protein_aggregates (phenotype) (indirect). PMID 27181519
- [this protein] down-regulates Apoptosis (phenotype) (indirect). PMID 22194658
- [this protein] up-regulates the activity of TBK1 by binding. PMID 20174559
- [this protein] increases the expression of BDNF by transcriptional regulation (indirect). PMID 22194658
- [this protein] increases the expression of NEFL by transcriptional regulation (indirect). PMID 22194658
- [this protein] increases the expression of NTF3 by transcriptional regulation (indirect). PMID 22194658
- [this protein] increases the expression of SNAP25 by transcriptional regulation (indirect). PMID 22194658

Regulator: OPTN
Identifier: Q96CV9
Protein name: Optineurin